A KEGG ortholog group

[Reactions catalysed]
* 8-Amino-3,8-dideoxy-D-manno-octulosonate + 2-Oxoglutarate <=> 8-Dehydro-3-deoxy-D-manno-octulosonate + L-Glutamate (R11395)

[Functional classification]
* KEGG Orthology (KO) > Brite Hierarchies > Protein families: metabolism > Lipopolysaccharide biosynthesis proteins
* Enzymes > 2. Transferases > 2.6  Transferring nitrogenous groups > 2.6.1  Transaminases > 2.6.1.109  this ortholog
* Lipopolysaccharide biosynthesis proteins > Lipid A

Name of this ortholog: 8-amino-3,8-dideoxy-alpha-D-manno-octulosonate transaminase
KEGG ortholog K19715
Symbol: kdnA
EC: 2.6.1.109

[Cross-references]
* COG: COG0399

[References]
* Gattis SG et al. The origin of 8-amino-3,8-dideoxy-D-manno-octulosonic acid (Kdo8N) in the lipopolysaccharide of Shewanella oneidensis. J Biol Chem 288:9216-25 (2013) doi:10.1074/jbc.M113.453324
